MNXR119235: reaction in the MetaNetX namespace

Reaction: L-leucine (MNXM1106761) + 3 L-threonine (MNXM142) + 6-methyloctanoyl-CoA (MNXM148678) + 10 ATP (MNXM3) + 6 L-2,4-diaminobutanoate (MNXM840) = 10 diphosphate (MNXM11) + polymyxin A (MNXM149163) + 11 H(+) (MNXM1) + CoA (MNXM727276) + 10 AMP (MNXM728294)
Mass and charge balanced.
Compounds:
- L-leucine (MNXM1106761; chebi:57427), C6H13NO2, charge 0, SMILES CC(C)C[C@H]([NH3+])C(=O)[O-]
- L-threonine (MNXM142; chebi:57926), C4H9NO3, charge 0, SMILES C[C@@H](O)[C@H]([NH3+])C(=O)[O-]
- 6-methyloctanoyl-CoA (MNXM148678; metacycM:CPD-16447), C30H48N7O17P3S, charge -4, SMILES CCC(C)CCCCC(=O)SCCNC(=O)CCNC(=O)[C@H](O)C(C)(C)COP(=O)([O-])OP(=O)([O-])OC[C@H]1O[C@@H](N2C=NC3=C2N=CN=C3N)[C@H](O)[C@@H]1OP(=O)([O-])[O-]
- ATP (MNXM3; chebi:30616), C10H12N5O13P3, charge -4, SMILES NC1=NC=NC2=C1N=CN2[C@@H]1O[C@H](COP(=O)([O-])OP(=O)([O-])OP(=O)([O-])[O-])[C@@H](O)[C@H]1O
- L-2,4-diaminobutanoate (MNXM840; chebi:58761), C4H11N2O2, charge 1, SMILES [NH3+]CC[C@H]([NH3+])C(=O)[O-]
- diphosphate (MNXM11; chebi:33019), HO7P2, charge -3, SMILES [H]OP(=O)([O-])OP(=O)([O-])[O-]
- polymyxin A (MNXM149163; metacycM:CPD-16444), C51H101N16O14, charge 5, SMILES CCC(C)CCCCC(=O)N[C@@H](CC[NH3+])C(=O)N[C@H](C(=O)N[C@H](CC[NH3+])C(=O)N[C@H]1CCNC(=O)[C@H](C(C)O)NC(=O)[C@H](CC[NH3+])NC(=O)[C@H](CC[NH3+])NC(=O)[C@H](C(C)O)NC(=O)[C@@H](CC(C)C)NC(=O)[C@H](CC[NH3+])NC1=O)C(C)O
- H(+) (MNXM1; mnx:PROTON), H, charge 1, SMILES [H+]
- CoA (MNXM727276; chebi:57287), C21H32N7O16P3S, charge -4, SMILES CC(C)(COP(=O)([O-])OP(=O)([O-])OC[C@H]1O[C@@H](N2C=NC3=C2N=CN=C3N)[C@H](O)[C@@H]1OP(=O)([O-])[O-])[C@@H](O)C(=O)NCCC(=O)NCCS
- AMP (MNXM728294; chebi:456215), C10H12N5O7P, charge -2, SMILES NC1=NC=NC2=C1N=CN2[C@@H]1O[C@H](COP(=O)([O-])[O-])[C@@H](O)[C@H]1O

The same reaction in each source database:
- MetaCyc RXN-15242: L-leucine + 3 L-threonine + 6 L-2,4-diaminobutanoate + 6-methyloctanoyl-CoA + 10 ATP => polymyxin A + 11 H+ + 10 AMP + 10 diphosphate + coenzyme A
- ModelSEED rxn46722: 10 ATP + L-Leucine + 3 L-Threonine + 6 L-2,4-Diaminobutyrate + 6-methyloctanoyl-CoA = CoA + 10 PPi + 10 AMP + 21 H+ + polymyxin A
